Reaction: N-Methyl-succinamate (MNXM163862) + NH4(+) (MNXM729302) = succinamic acid (MNXM21908) + methylamine (MNXM255)
Not balanced or not checked.
Compounds:
- N-Methyl-succinamate (MNXM163862; sabiorkM:25067)
- NH4(+) (MNXM729302; chebi:28938), H4N, charge 1, SMILES [H][N+]([H])([H])[H]
- succinamic acid (MNXM21908; chebi:50398), C4H7NO3, charge 0, SMILES NC(=O)CCC(=O)O
- methylamine (MNXM255; chebi:59338), CH6N, charge 1, SMILES [H]C([H])([H])[N+]([H])([H])[H]

The same reaction in each source database:
- SABIO-RK: Methylamine + Succinamate = NH3 + N-Methyl-succinamate

Names: omega-amidase
EC numbers: 3.5.1.3 (omega-amidase)
Source identifiers: SABIO-RK 10216
MetaNetX MNXR129525
